Tetrahydrofolylpolyglutamate biosynthesis in Saccharomyces cerevisiae (strain FostersB) (Baker's yeast)

Class: Cofactor biosynthesis

Member: Folylpolyglutamate synthase, gene MET7, UniProt E7Q9C7, EC 6.3.2.17
  (6S)-5,6,7,8-tetrahydrofolyl-(gamma-L-Glu)(n) + L-glutamate + ATP = (6S)-5,6,7,8-tetrahydrofolyl-(gamma-L-Glu)(n+1) + ADP + phosphate + H(+) [RHEA:10580]
  Cofactors: a monovalent cation
  Location: Mitochondrion inner membrane. Mitochondrion matrix. Cytoplasm
  Function: Catalyzes conversion of folates to polyglutamate derivatives allowing concentration of folate compounds in the cell and the intracellular retention of these cofactors, which are important substrates for most of the folate-dependent enzymes that are involved in one-carbon transfer reactions involved in purine, pyrimidine and amino acid synthesis. Required for methionine synthesis and maintenance of intact mitochondrial DNA. Involved in telomere maintenance (By similarity).
  Evidence for the pathway: by similarity
